Gluconeogenesis in Chlamydia felis (strain Fe/C-56) (Chlamydophila felis)

Class: Carbohydrate biosynthesis

Member: Phosphoenolpyruvate carboxykinase [GTP], gene pckG (CF0098), UniProt Q256B8, EC 4.1.1.32
  oxaloacetate + GTP = phosphoenolpyruvate + GDP + CO2 [RHEA:10388]
  Cofactors: Mn(2+)
  Location: Cytoplasm
  Evidence for the pathway: by sequence model
Member: Glucose-6-phosphate isomerase, gene pgi (CF0280), UniProt Q255I6, EC 5.3.1.9
  alpha-D-glucose 6-phosphate = beta-D-fructose 6-phosphate [RHEA:11816]
  Location: Cytoplasm
  Function: Catalyzes the reversible isomerization of glucose-6-phosphate to fructose-6-phosphate.
  Evidence for the pathway: by sequence model
Member: Triosephosphate isomerase, gene tpiA (CF0695), UniProt Q253S1, EC 5.3.1.1
  D-glyceraldehyde 3-phosphate = dihydroxyacetone phosphate [RHEA:18585]
  Location: Cytoplasm
  Evidence for the pathway: by sequence model
